PCB 180
Pusa sibirica, Comparative Toxicogenomics Database, MeSH C410127

PCB 180 results in increased activity of protein:
- NR1I3 (PMID 19746742)

PCB 180 results in increased expression of mRNA:
- NR1I3 (PMID 16929008)
